Salmeterol Xinafoate
organism not stated, Comparative Toxicogenomics Database, MeSH D000068299

Interactions in context:
- Salmeterol Xinafoate binds to and results in increased activity of ADRB2 protein (PMID 12621035)
